# TBX21
Type: protein
Organism: Homo sapiens
Identifier: Q9UL17
Protein name: T-box transcription factor TBX21

Curated causal relations that act on it:
- STAT1 (Signal transducer and activator of transcription 1-alpha/beta) up-regulates TBX21 (indirect).
  Evidence (PMID 16386358; Homo sapiens): T-bet is a transcription factor detected in Th1, but not in Th0 or Th2 cells. Its expression is up-regulated by IFN-gamma, through a STAT-1-dependent mechanism
- TBX21 (T-box transcription factor TBX21) up-regulates TBX21.
  Evidence (PMID 16386358; Homo sapiens): In turn, T-bet is an IFN-gamma activator (Szabo et al., 2000), thus creating an indirect positive feedback. Furthermore, it has been shown that ectopic T-bet is able to induce the transcription of its own gene
- TOX2 (TOX high mobility group box family member 2) increases the expression of TBX21 by transcriptional regulation.
  Evidence (PMID 25352127; Homo sapiens, HEK-293T cell): We subsequently found that TOX2 was independent of ETS-1 but could directly upregulate the transcription of TBX21 (encoding T-BET).
- GATA3 (Trans-acting T-cell-specific transcription factor GATA-3) down-regulates TBX21 (indirect).
  Evidence (PMID 16386358; Homo sapiens): Conversely, T-bet is capable of inhibiting GATA-3 (Szabo et al., 2000). The mutual inhibition between GATA-3 and T-bet ensures that Th1 and Th2 cells express one or the other molecule (T-bet in Th1, and GATA-3 in Th2), but not both